Dark side of Toll-like receptor signaling
The dark side of Toll-like receptor signaling. Marcin Kortylewski, et al. Oncoimmunology. 2014;3:e27894. PMC4203530

Figure 1. TLR9-dependent “emergency” signaling restores STAT3 activity in the tumor microenvironment, thereby accelerating cancer recurrence after radiation therapy. (A) Multiple cytokines, growth factors, and sphingolipids promote the activity of signal transducer and activator of transcription 3 (STAT3) in tumor-associated macrophages (TAMs) upon the engagement of JAK and SRC kinases. STAT3 is a critical mediator of the pro-angiogenic and immunosuppressive activities of myeloid cells in the tumor microenvironment. (B) High-dose radiation therapy results in the death of most malignant cells, hence mediating robust therapeutic effects. However, danger signals delivered by dying cells can generate an “emergency” cue to restore STAT3 activity. In particular, the activation of Toll-like receptor 9 (TLR9) results in the activation of a myeloid differentiation primary response 88 (MYD88)- and NF-κB-dependent signaling pathway that promotes the secretion of interleukin-6 (IL-6 and hence the activation of JAK/STAT3 signaling in freshly recruited TAMs. Active STAT3 drives a transcriptional program which promotes the pro-angiogenic functions of TAMs, hence supporting tumor recurrence.

Candidate Homo sapiens genes, from OCR of the figure and alias matching: EGF, STAT3, SRC, HGF, MYD88, TLR9, HMGB1, HDC, TREM1, TGFB1
